Text mining of the figure suggests these Homo sapiens genes: IFNG, IFNGR2, IFNGR1, IFNAR2, IFNAR1, JAK2, TYK2, JAK1, IRF9, MTOR, IL10, TBX21, STAT3, STAT4
Text mining of the figure suggests these Mus musculus genes: Ifng, Ifngr2, Ifngr1, Ifnar2, Ifnar1, Jak2, Tyk2, Jak1, Irf9, Mtor, Il10, Tbx21, Stat1, Stat3, Stat2, Stat4

Caption: Different signal transducer and activator of transcription (STAT) family members can be activated by interferons (IFNs). STAT1 homodimers can be formed in response to both type I IFNs and type II IFN (IFNγ). These homodimers bind to IFNγ-activated site (GAS) enhancer elements in the promoters of IFN-stimulated genes, and this results in the induction of genes encoding pro-inflammatory cytokines and apoptotic factors. Type I and type II IFNs can also activate STAT3 homodimers, and this can result in the production of both pro-inflammatory cytokines and anti-inflammatory cytokines (such as interleukin-10 (IL-10)), although the underlying mechanisms are not known. STAT1–STAT2 heterodimers, which are activated by type I IFNs, bind to IFN regulatory factor 9 (IRF9) in the cytosol to form the IFN-stimulated gene factor 3 (ISGF3) complex, which in turn migrates to the nucleus to bind to IFN-stimulated response elements (ISREs) and activate antiviral and antibacterial genes. In addition, type I IFNs stimulate IL-10 production either through the phosphoinositide 3-kinase (PI3K)–AKT pathway or through STAT3 homodimers. Finally, in a STAT-independent manner, type I IFNs activate both p38, which is an upstream activator of several genes regulated by ISREs and GAS elements, and mammalian target of rapamycin (mTOR), which regulates mRNA translation. CREB, cAMP-responsive-element-binding protein; IFNAR, IFNα/β receptor; IFNGR, IFNγ receptor; JAK, Janus kinase; SBE, STAT3-binding element; TBX21, T box 21; TYK2, non-receptor tyrosine kinase 2.
Paper: Immunomodulatory functions of type I interferons. José M. González-Navajas, et al. Nat Rev Immunol. ;12(2):125-135. PMC3727154, F1
Pathway figure: Immunomodulatory functions of type I interferons
